Target: CHP1
Organism: Homo sapiens
Identifier: Q99653
Protein name: Calcineurin B homologous protein 1

Regulation collected from pathway and interaction resources:
1. Signalling regulators without a cited paper, each activates CHP1: CALM1, CALM2, CALM3, CALML3, CALML5, CALML6, PLCG1, PLCG2 [Wang]
2. Signalling regulators without a cited paper, each acts on CHP1: STK17B [PhosphoPoint]
3. AR (Androgen receptor) regulates transcription of CHP1 [HTRIdb; PMID 20610535]
4. FOXP3 (Forkhead box protein P3) regulates transcription of CHP1 [HTRIdb; PMID 20554955]
5. Binding partners, no direction known: SLC9A1 [BioGRID, HINT, InnateDB, IntAct, Lit-BM-17; PMID 27751915, 11350981, 11696366, 12576672, 17050540, 31912575, 34108458, 8901634]; SLC9A3 [HINT, IntAct; PMID 12576672, 35613257]

Intercellular roles and location: intracellular, plasma membrane